IMP biosynthesis via de novo pathway in Trichodesmium erythraeum (strain IMS101)

Class: Purine metabolism

Sub-pathway: 5-amino-1-(5-phospho-D-ribosyl)imidazole-4-carboxamide from 5-amino-1-(5-phospho-D-ribosyl)imidazole-4-carboxylate
Step 1 of 2: Phosphoribosylaminoimidazole-succinocarboxamide synthase, gene purC (Tery_4655), UniProt Q10VV0, EC 6.3.2.6
  5-amino-1-(5-phospho-D-ribosyl)imidazole-4-carboxylate + L-aspartate + ATP = (2S)-2-[5-amino-1-(5-phospho-beta-D-ribosyl)imidazole-4-carboxamido]succinate + ADP + phosphate + 2 H(+) [RHEA:22628]
  Evidence for the pathway: by sequence model

Sub-pathway: 5-formamido-1-(5-phospho-D-ribosyl)imidazole-4-carboxamide from 5-amino-1-(5-phospho-D-ribosyl)imidazole-4-carboxamide (10-formyl THF route)
Step 1 of 1: Bifunctional purine biosynthesis protein PurH, gene purH (Tery_1128), UniProt Q116T4, EC 2.1.2.3, 3.5.4.10
  (6R)-10-formyltetrahydrofolate + 5-amino-1-(5-phospho-beta-D-ribosyl)imidazole-4-carboxamide = 5-formamido-1-(5-phospho-D-ribosyl)imidazole-4-carboxamide + (6S)-5,6,7,8-tetrahydrofolate [RHEA:22192]
  IMP + H2O = 5-formamido-1-(5-phospho-D-ribosyl)imidazole-4-carboxamide [RHEA:18445]
  Evidence for the pathway: by sequence model

Sub-pathway: IMP from 5-formamido-1-(5-phospho-D-ribosyl)imidazole-4-carboxamide
Step 1 of 1: Bifunctional purine biosynthesis protein PurH, gene purH (Tery_1128), UniProt Q116T4, EC 2.1.2.3, 3.5.4.10
  (6R)-10-formyltetrahydrofolate + 5-amino-1-(5-phospho-beta-D-ribosyl)imidazole-4-carboxamide = 5-formamido-1-(5-phospho-D-ribosyl)imidazole-4-carboxamide + (6S)-5,6,7,8-tetrahydrofolate [RHEA:22192]
  IMP + H2O = 5-formamido-1-(5-phospho-D-ribosyl)imidazole-4-carboxamide [RHEA:18445]
  Evidence for the pathway: by sequence model
